2-Acetylaminofluorene
Drosophila melanogaster, Comparative Toxicogenomics Database, MeSH D015073

Interactions in context:
- [MEI-9 co-treated with MEI-41] affects the susceptibility to 2-Acetylaminofluorene (PMID 7694108)
